An enzyme

[Reaction]
- a 28S rRNA containing guanosine-adenosine pair + H2O = an [RNA fragment]-3'-adenosine-3'-phosphate + a 5'-a hydroxy-guanosine-3'-[RNA fragment] (overall reaction)
- (1a) a 28S rRNA containing guanosine-adenosine pair = an [RNA fragment]-3'-adenosine-2',3'-cyclophosphate + a 5'-hydroxy-guanosine-3'-[RNA fragment]
- (1b) an [RNA fragment]-3'-adenosine-2',3'-cyclophosphate + H2O = an [RNA fragment]-3'-adenosine-3'-phosphate

[Substrates]
- 28S rRNA containing guanosine-adenosine pair; H2O; [RNA fragment]-3'-adenosine-2',3'-cyclophosphate

[Products]
- [RNA fragment]-3'-adenosine-3'-phosphate; 5'-a hydroxy-guanosine-3'-[RNA fragment]; [RNA fragment]-3'-adenosine-2',3'-cyclophosphate; 5'-hydroxy-guanosine-3'-[RNA fragment]

The enzyme described above: ribotoxin
EC 4.6.1.23
Class: Lyases > Phosphorus-oxygen lyases > Phosphorus-oxygen lyases (only sub-subclass identified to date)
Systematic name: [28S-rRNA]-guanosine-adenosine 5'-hydroxy-guanosine-ribonucleotide-3'-[RNA fragment]-lyase (cyclicizing; [RNA fragment]-3'-adenosine-2',3'-cyclophosphate-forming and hydrolysing)
Also called: alpha-sarcin; rRNA endonuclease (ambiguous)

[Comment]
- Ribotoxins are rRNA endonucleases that catalyse the cleavage of the phosphodiester bond between guanosine and adenosine residues at one specific position in 28S rRNA. The enzyme secreted by Aspergillus giganteus specifically cleaves rat 28S rRNA between G4325 and A4326 and displays cytotoxic activity toward animal cells. It can also act on bacterial rRNAs. The enzyme catalyses a two-stage endonucleolytic cleavage. The first reaction produces 5'-hydroxy-phosphooligonucletides and 3'-phosphooligonucleotides ending with 2',3'-cyclic phosphodiester, which are released from the enzyme. The enzyme then hydrolyses these cyclic compounds in a second reaction that takes place only when all the susceptible 3',5'-phosphodiester bonds have been cyclised. The second reaction is a reversal of the first reaction using the hydroxyl group of water instead of the 5'-hydroxyl group of ribose. The overall process is that of a phosphorus-oxygen lyase followed by hydrolysis to form the 3'-nucleotides.

[Orthologs]
- rRNA endonuclease (sar, K01171)

[History]
- EC 4.6.1.23 created 1992 as EC 3.1.27.10, transferred 2019 to EC 4.6.1.23

[References]
- Chan YL et al. The sequence of the nucleotides at the alpha-sarcin cleavage site in rat 28 S ribosomal ribonucleic acid. J Biol Chem 258:12768-70 (1983) PMID:6355092
- Lacadena J et al. The cytotoxin alpha-sarcin behaves as a cyclizing ribonuclease. FEBS Lett 424:46-8 (1998) PMID:9580156
- Citores L et al. Antifungal Activity of alpha-Sarcin against Penicillium digitatum: Proposal of a  New Role for Fungal Ribotoxins. ACS Chem Biol 13:1978-1982 (2018) PMID:29952541
